aurin
Homo sapiens, Comparative Toxicogenomics Database, MeSH C017037

Aurin results in increased expression of mRNA:
- CDKN1A, CRYAB, DDIT3, DNAJA1, DNAJB4, EGR1, GADD45A, GDF15, HMOX1, HSPA1A, HSPA1L, HSPA6, HSPB1, HSPH1, PMAIP1, SERPINE1 (PMID 25477506)

Aurin results in decreased expression of mRNA:
- CXCL10, CYP1A1, IL1B, IL6 (PMID 25477506)

Aurin results in increased expression of protein:
- DDIT3, HMOX1, HSPA1A, PMAIP1 (PMID 25477506)

Aurin results in increased phosphorylation of protein:
- EIF2AK3, EIF2S1 (PMID 25477506)

Aurin results in decreased expression of protein:
- AHR (PMID 25477506)

Aurin affects the localization of protein:
- HSF1 (PMID 25477506)

Aurin results in decreased activity of protein:
- NR3C1 (PMID 19255438)

Aurin binds to protein:
- SHBG (PMID 25349334)

Interactions in context:
- aurin inhibits the reaction [Dexamethasone results in increased expression of FKBP5 mRNA] (PMID 19255438)
- aurin inhibits the reaction [NR3C1 protein results in increased expression of FKBP5 mRNA] (PMID 19255438)
- PMAIP1 protein results in increased susceptibility to aurin (PMID 25477506)

Effects on cell and tissue processes:
- Acetylcysteine inhibits the reaction [aurin results in increased apoptotic process], in Skin, Cell Line, Tumor (PMID 25477506)
- aurin results in increased apoptotic process, in Skin, Cell Line, Tumor (PMID 25477506)
- benzyloxycarbonyl-valyl-alanyl-aspartic acid analog inhibits the reaction [aurin results in increased apoptotic process], in Skin, Cell Line, Tumor (PMID 25477506)
- Buthionine Sulfoximine promotes the reaction [aurin results in increased apoptotic process], in Skin, Cell Line, Tumor (PMID 25477506)
- PMAIP1 mutant form inhibits the reaction [aurin results in increased apoptotic process], in Skin, Cell Line, Tumor (PMID 25477506)
- [shuanghuang shengbai affects carboxylic acid metabolic process] which affects the abundance of aurin, in Lung, Cell Line, Tumor (PMID 36933457)
- aurin results in decreased cell population proliferation, in Skin, Cell Line, Tumor (PMID 25477506)
- benzyloxycarbonyl-valyl-alanyl-aspartic acid analog inhibits the reaction [aurin results in decreased cell population proliferation], in Skin, Cell Line, Tumor (PMID 25477506)
- aurin results in increased detection of oxidative stress, in Skin, Cell Line, Tumor (PMID 25477506)
- aurin results in increased protein ubiquitination, in Skin, Cell Line, Tumor (PMID 25477506)
